Regulator: PF-04691502
Type: chemical
Organism: Homo sapiens
Identifier: CID:25033539

Targets:
PF-04691502 (chemical) down-regulates AKT (protein family) by chemical inhibition. Other
PF-04691502 (chemical) down-regulates AKT1 by chemical inhibition. Other